L-tryptophan degradation via kynurenine pathway in Bordetella avium (strain 197N)

Class: Amino-acid degradation

Sub-pathway: L-kynurenine from L-tryptophan
Step 2 of 2: Kynurenine formamidase, gene kynB (BAV2406), UniProt Q2KXW3, EC 3.5.1.9
  N-formyl-L-kynurenine + H2O = L-kynurenine + formate + H(+) [RHEA:13009]
  Cofactors: Zn(2+)
  Evidence for the pathway: by sequence model
